Reaction: NADH + (25R)-3alpha,7alpha-dihydroxy-5beta-cholestan-26-al + H(+) = 5beta-cholestane-3alpha,7alpha,27-triol + NAD(+)
Mass and charge balanced.

The same reaction in each source database:
- BiGG: H+ + Nicotinamide adenine dinucleotide - reduced + 3alpha,7alpha-Dihydroxy-5beta-cholestan-26-al = Nicotinamide adenine dinucleotide + 5beta-cholestane-3alpha,7alpha,27-triol
- VMH: Nicotinamide adenine dinucleotide + 5beta-cholestane-3alpha,7alpha,27-triol => h + Nicotinamide adenine dinucleotide - reduced + 3alpha,7alpha-dihydroxy-5beta-cholestan-26-al

Names: RE1804

Source identifiers: BiGG RE1804C, VMH RE1804C
MetaNetX MNXR103540
